Organism: Acinetobacter baumannii (strain ACICU)

Sub-pathway: dimethylallyl diphosphate from (2E)-4-hydroxy-3-methylbutenyl diphosphate
Step 1 of 1: 4-hydroxy-3-methylbut-2-enyl diphosphate reductase, gene ispH (ACICU_03371), UniProt B2HZW3, EC 1.17.7.4
  isopentenyl diphosphate + 2 oxidized [2Fe-2S]-[ferredoxin] + H2O = (2E)-4-hydroxy-3-methylbut-2-enyl diphosphate + 2 reduced [2Fe-2S]-[ferredoxin] + 2 H(+) [RHEA:24488]
  dimethylallyl diphosphate + 2 oxidized [2Fe-2S]-[ferredoxin] + H2O = (2E)-4-hydroxy-3-methylbut-2-enyl diphosphate + 2 reduced [2Fe-2S]-[ferredoxin] + 2 H(+) [RHEA:24825]
  Cofactors: [4Fe-4S] cluster
  Evidence for the pathway: by sequence model

Pathway: dimethylallyl diphosphate biosynthesis (isoprenoid biosynthesis) in Acinetobacter baumannii (strain ACICU).
